Neurotransmitters: The critical modulators regulating gut-brain axis
Neurotransmitters: The critical modulators regulating gut-brain axis. Rahul Mittal, et al. J Cell Physiol. ;232(9):2359-2372. PMC5772764, Figure 2

Synthesis pathway for catecholamines dopamine, norepinephrine, and epinephrine are depicted here with enzymes responsible for each step as well as known inhibitors of these enzymes. Dopamine will then bind to one of five dopaminergic receptors (D1 to D5) at the nerve ending. Norepinephrine and epinephrine will then bind one of four adrenergic receptors (α1, α2, β1, or β2). A few known drug inhibitors of some of these receptors are also portrayed.

Automatic matches of the figure's words to Homo sapiens gene names (unchecked): TH, DBH
